Hepatitis C Virus Reveals a Novel Early Control in Acute Immune Response
Hepatitis C Virus Reveals a Novel Early Control in Acute Immune Response. Noëlla Arnaud, et al. PLoS Pathog. 2011 Oct;7(10):e1002289. PMC3192838, F7

Soon after infection, the HCV RNA is detected by the dsRNA binding domains (DRBD) of PKR ahead (2 hr) of its recognition by the RNA helicase RIG-I (6 hr). Recruitment of PKR by HCV triggers a signaling pathway that involves PKR as an adapter protein to recruit MAVS and TRAF3. This leads to a strong induction of the di-ubiquitine like protein ISG15 as well as other IRF3-dependent ISGs (Interferon-Stimulated Genes). ISG15 negatively controls the TRIM25-mediated ubiquitination (Ub) of RIG-I through an ISGylation process and thus interferes with the ability of RIG-I to recruit its downstream partners, including MAVS and TRAF3, and to induce IFNβ and ISGs. As the infection proceeds, HCV activates the eIF2α kinase function of PKR (12 hr). This leads to a transient (few hours) inhibition of general translation, including that of IFN and ISGs while the eIF2α-independent translation of the viral proteins proceeds unabated. At later times in the infection (18 hr), additional control of IFN induction occurs through cleavage of MAVS by the HCV NS3/4A protease, once the viral proteins have sufficiently accumulated in the cytosol , .

Text mining of the figure suggests these Homo sapiens genes: MAVS, TRAF3, TRIM25, ISG15, EIF2A
